Reaction: alpha,alpha-Trehalose + 3'-Phosphoadenylyl sulfate <-> Adenosine 3',5'-bisphosphate + Trehalose 2-sulfate (SABIO-RK)
KEGG Reaction: R10971
Rhea Reaction: 41608 41609 41610 41611
MetaCyc Reaction: RXN-15426

Mycobacterium tuberculosis: [heparan sulfate]-glucosamine N-sulfotransferase (EC 2.8.2.8). Source: Kinetic measurements and mechanism determination of Stf0 sulfotransferase using mass spectrometry (PMID 15866533).
  - 3'-Phosphoadenylyl sulfate + alpha,alpha-Trehalose => Trehalose 2-sulfate + Adenosine 3',5'-bisphosphate; rate law Michaelis-Menten; recombinant; pH 7.5, 22 °C; concentration(unknown compound) 1.12e-07 M, concentration(3'-Phosphoadenylyl sulfate) 1e-05 to 0.0005 M, concentration(alpha,alpha-Trehalose) 0.03 M, kcat 1.6 to 1.633 ± 0.03333 s^-1, Km(3'-Phosphoadenylyl sulfate) 1.8e-05 ± 3e-06 M
  - 3'-Phosphoadenylyl sulfate + alpha,alpha-Trehalose => Trehalose 2-sulfate + Adenosine 3',5'-bisphosphate; rate law Michaelis-Menten; recombinant; pH 7.5, 22 °C; concentration(alpha,alpha-Trehalose) 0.002 to 0.03 M, concentration(unknown compound) 1.12e-07 M, Km(alpha,alpha-Trehalose) 0.015 ± 0.001 M, concentration(3'-Phosphoadenylyl sulfate) 0.001 M, kcat 2.233 ± 0.1667 s^-1
  - 3'-Phosphoadenylyl sulfate + alpha,alpha-Trehalose => Adenosine 3',5'-bisphosphate + Trehalose 2-sulfate; rate law Competitive product inhibition; recombinant; pH 7.5, 22 °C; concentration(alpha,alpha-Trehalose) 0.01 M, concentration(3'-Phosphoadenylyl sulfate) 1e-05 to 5e-05 M, concentration(Adenosine 3',5'-bisphosphate) 0 to 0.0001 M, concentration(unknown compound) 1e-07 M, Ki(Adenosine 3',5'-bisphosphate) 1.8e-05 ± 2e-06 M
  - alpha,alpha-Trehalose + 3'-Phosphoadenylyl sulfate => Trehalose 2-sulfate + Adenosine 3',5'-bisphosphate; rate law Noncompetitive product inhibition; recombinant; pH 7.5, 22 °C; concentration(alpha,alpha-Trehalose) 0.002 to 0.01 M, concentration(unknown compound) 1e-07 M, concentration(Adenosine 3',5'-bisphosphate) 0 to 0.0002 M, Ki(Adenosine 3',5'-bisphosphate) 0.000405 ± 2.6e-05 M, concentration(3'-Phosphoadenylyl sulfate) 0.0002 M